Pathway: glyoxylate cycle
Organism: Paraburkholderia xenovorans (strain LB400)

Class: Carbohydrate metabolism

Sub-pathway: (S)-malate from isocitrate
Step 2 of 2: Malate synthase G, gene glcB (Bxeno_A2208), UniProt Q13YU3, EC 2.3.3.9
  glyoxylate + acetyl-CoA + H2O = (S)-malate + CoA + H(+) [RHEA:18181]
  Cofactors: Mg(2+)
  Location: Cytoplasm
  Evidence for the pathway: by sequence model
